Reaction: H2O + Cephalexin <-> Substituted beta-amino acid (SABIO-RK)

Aeromonas hydrophila: beta-lactamase (EC 3.5.2.6), Q6X1Y9. Source: An overview of the kinetic parameters of class B beta-lactamases (PMID 8471035).
  - H2O + Cephalexin => Substituted beta-amino acid; rate law Michaelis-Menten; recombinant; pH 7, 30 °C; Km(Cephalexin) 0.00023 ± 2e-05 M, kcat 0.65 s^-1, kcat/Km(Cephalexin) 290 M^-1 s^-1
Bacillus cereus: beta-lactamase (EC 3.5.2.6), P14488. Source: An overview of the kinetic parameters of class B beta-lactamases (PMID 8471035).
  - Cephalexin + H2O => Substituted beta-amino acid; rate law Michaelis-Menten; pH 6, 30 °C; kcat 1.7 s^-1, kcat/Km(Cephalexin) 5700 M^-1 s^-1, Km(Cephalexin) 0.0003 ± 2.6e-05 M
Bacteroides fragilis: beta-lactamase (EC 3.5.2.6), ccrA (P25910). Source: Biochemical characterization of the metallo-beta-lactamase CcrA from Bacteroides fragilis TAL3636 (PMID 1510410).
  - H2O + Cephalexin => Substituted beta-amino acid; rate law Michaelis-Menten; recombinant; pH 7.2, 25 °C; Km(Cephalexin) 6.2e-05 M, kcat 95 s^-1
Citrobacter freundii: beta-lactamase (EC 3.5.2.6).
  - H2O + Cephalexin => Substituted beta-amino acid; pH 8.2; kcat/Km(Cephalexin) 1.25e-05 ± 2e-06 M^-1 s^-1, concentration(unknown compound) 1.2e-05 to 0.0004 mg/ml, Km(Cephalexin) 1.2e-05 ± 1e-06 M, kcat 150 ± 10 s^-1, concentration(Cephalexin) 1e-05 to 0.0002 M
Enterobacter cloacae: beta-lactamase (EC 3.5.2.6).
  - Cephalexin + H2O => Substituted beta-amino acid; pH 8.2; kcat 70 ± 5 s^-1, concentration(Cephalexin) 8e-06 to 0.0002 M, Km(Cephalexin) 1e-05 ± 1e-06 M, kcat/Km(Cephalexin) 7e-06 ± 1e-06 M^-1 s^-1, concentration(unknown compound) 1.2e-05 to 0.0004 mg/ml
  - Cephalexin + H2O => Substituted beta-amino acid; pH 8.2; concentration(Cephalexin) 1e-05 to 0.0002 M, kcat/Km(Cephalexin) 8.5e-06 ± 1e-06 M^-1 s^-1, concentration(unknown compound) 1.2e-05 to 0.0004 mg/ml, Km(Cephalexin) 8.5e-06 ± 6e-07 M, kcat 72 ± 4 s^-1
Escherichia coli: beta-lactamase (EC 3.5.2.6).
  - Cephalexin + H2O => Substituted beta-amino acid; pH 8.2; Km(Cephalexin) 4e-06 ± 4e-07 M, kcat/Km(Cephalexin) 9.5e-06 ± 1.7e-06 M^-1 s^-1, concentration(unknown compound) 1.2e-05 to 0.0004 mg/ml, kcat 38 ± 3 s^-1, concentration(Cephalexin) 1e-05 to 0.0002 M
Escherichia coli: beta-lactamase (EC 3.5.2.6). Source: Kinetic properties of four plasmid-mediated AmpC beta-lactamases (PMID 16189104).
  - H2O + Cephalexin => Substituted beta-amino acid; rate law Michaelis-Menten; recombinant; pH 7, 30 °C; kcat/Km(Cephalexin) 2e+06 ± 2e+05 M^-1 s^-1, kcat 85 ± 10 s^-1, Km(Cephalexin) 4.2e-05 ± 4e-06 M
  - Cephalexin + H2O => Substituted beta-amino acid; rate law Michaelis-Menten; recombinant; pH 7, 30 °C; kcat/Km(Cephalexin) 3.5e+06 ± 3e+05 M^-1 s^-1, kcat 55 ± 5 s^-1, Km(Cephalexin) 1.6e-05 ± 2e-07 M
  - Cephalexin + H2O => Substituted beta-amino acid; rate law Michaelis-Menten; recombinant; pH 7, 30 °C; kcat 115 ± 6 s^-1, Km(Cephalexin) 1.4e-05 ± 1e-06 M, kcat/Km(Cephalexin) 8e+06 ± 1.2e+06 M^-1 s^-1
  - H2O + Cephalexin => Substituted beta-amino acid; rate law Michaelis-Menten; recombinant; pH 7, 30 °C; kcat/Km(Cephalexin) 3.5e+06 ± 3e+05 M^-1 s^-1, Km(Cephalexin) 1.6e-05 ± 2e-07 M, kcat 55 ± 5 s^-1
Escherichia coli: beta-lactamase (EC 3.5.2.6), ampC (P00811). Source: Catalytic mechanism of active-site serine beta-lactamases: role of the conserved hydroxy group of the Lys-Thr(Ser)-Gly triad (PMID 8042993).
  - Cephalexin + H2O => Substituted beta-amino acid
  - Cephalexin + H2O => Substituted beta-amino acid; rate law Michaelis-Menten; recombinant; kcat/Km(Cephalexin) 9.5e+06 ± 1.7e+06 M^-1 s^-1, kcat 38 ± 3 s^-1, Km(Cephalexin) 4e-06 ± 4e-07 M
Escherichia coli: beta-lactamase (EC 3.5.2.6), TEM-1 (Q6SJ61). Source: Catalytic mechanism of active-site serine beta-lactamases: role of the conserved hydroxy group of the Lys-Thr(Ser)-Gly triad (PMID 8042993).
  - H2O + Cephalexin => Substituted beta-amino acid; rate law Michaelis-Menten; recombinant; Km(Cephalexin) 0.00119 ± 0.00012 M, kcat/Km(Cephalexin) 1.3e+04 ± 2000 M^-1 s^-1, kcat 15 ± 1 s^-1
  - H2O + Cephalexin => Substituted beta-amino acid
Pseudomonas aeruginosa: beta-lactamase (EC 3.5.2.6).
  - H2O + Cephalexin => Substituted beta-amino acid; pH 8.2; kcat 27 ± 3 s^-1, kcat/Km(Cephalexin) 9e-06 ± 1.3e-06 M^-1 s^-1, concentration(unknown compound) 1.2e-05 to 0.0004 mg/ml, concentration(Cephalexin) 1e-05 to 0.0002 M, Km(Cephalexin) 3e-06 ± 1e-07 M
Serratia marcescens: beta-lactamase (EC 3.5.2.6).
  - H2O + Cephalexin => Substituted beta-amino acid; pH 8.2; Km(Cephalexin) 3e-05 ± 5e-06 M, concentration(Cephalexin) 8e-05 to 0.0004 M, kcat/Km(Cephalexin) 2.7e-06 ± 7e-07 M^-1 s^-1, kcat 80 ± 7 s^-1, concentration(unknown compound) 1.2e-05 to 0.0004 mg/ml
Stenotrophomonas maltophilia: beta-lactamase (EC 3.5.2.6), blaS (O51899). Source: An overview of the kinetic parameters of class B beta-lactamases (PMID 8471035).
  - H2O + Cephalexin => Substituted beta-amino acid; rate law Michaelis-Menten; pH 7, 35 °C; Km(Cephalexin) 0.0001 ± 8e-06 M, kcat 37 s^-1, kcat/Km(Cephalexin) 3.7e+05 M^-1 s^-1